# SSY1 regulon (part 1 of 2)

Organism: Candida albicans SC5314
Source: YEASTRACT+
Targets: 3735 genes: 0 with DNA binding evidence, 3735 with expression evidence, 0 with both
Sign: positive means that the factor raises the gene's expression

RNA-seq analysis - WT vs TF Deletion (indirect evidence; PMID 32094252). Strain SC5314. Condition: Grown on YNBA supplemented with  glucose for 1 h at 37°C in a shaking incubator (180 rpm). Transcription factor gene deletion. Genes negatively regulated (594):
AAH1, ABP140, ABZ1, ADH2, AHP2, ALD6, ALG11, ALR1, ALS9, AMN1, AMO1, AMO2, AOX2, ARD, ARG1, ARG11, ARG3, ARG8, ARX1, ATO10, AVT4, BAT22, BMS1, BMT1, BMT3,
BMT4, BRE1, BRF1, BUD22, BUD23, BUL1, C1_00160C_A, C1_01130W_A, C1_01160C_A, C1_01530C_A, C1_01930W_A, C1_02370C_A, C1_02850W_A, C1_02900C_A, C1_03790C_A, C1_03830C_A, C1_03870C_A, C1_04040C_A, C1_04270C_A, C1_04970W_A, C1_05360C_A, C1_05520W_A, C1_05830W_A, C1_05890W_A, SKY1,
C1_06510C_A, C1_06540C_A, C1_06760C_A, C1_06840C_A, C1_06870C_A, C1_06980C_A, C1_07010W_A, C1_07360W_A, C1_07660W_A, C1_07790C_A, C1_07960W_A, C1_07990C_A, C1_08610C_A, C1_08630W_A, C1_08770W_A, C1_09040C_A, MNN47, C1_09210C_A, C1_09330W_A, C1_09430W_A, C1_09710C_A, C1_09770W_A, C1_09790C_A, C1_09910C_A, C1_10200C_A,
C1_10620W_A, C1_10880W_A, C1_10950C_A, C1_10970W_A, C1_11000C_A, C1_11270W_A, C1_11510C_A, YSF3, C1_11690W_A, C1_12570C_A, C1_12680W_A, C1_12750C_A, C1_12760W_A, C1_13010W_A, C1_13370W_A, C1_13820C_A, C1_14080W_A, C2_00180C_A, C2_00410C_A, C2_00550W_A, C2_00630C_A, C2_00650W_A, C2_00700W_A, C2_00790C_A, RSC4,
C2_00860C_A, C2_01070W_A, C2_01540W_A, C2_02050C_A, C2_02280W_A, BNA32, C2_02650C_A, C2_02790C_A, C2_02930C_A, BNA31, C2_04080W_A, C2_04500W_A, C2_04570W_A, C2_05160C_A, C2_05300C_A, C2_05750W_A, C2_05830C_A, C2_05840W_A, C2_06440C_A, C2_06480W_A, C2_06530W_A, C2_06630C_A, C2_06660W_A, C2_06740W_A, C2_06930C_A,
C2_08180C_A, C2_08460C_A, C2_08530C_A, C2_09100C_A, C2_09500W_A, C2_09880C_A, PPR7, C2_10300C_A, MIG2, C2_10740C_A, C3_00190W_A, C3_00210C_A, C3_00660W_A, C3_01090W_A, C3_01180C_A, C3_01430W_A, C3_01560W_A, C3_01620W_A, C3_01780C_A, C3_02060W_A, C3_02660W_A, C3_03070W_A, C3_03110W_A, C3_03620C_A, SNU13,
C3_04620C_A, C3_04730C_A, C3_05140C_A, C3_05160C_A, C3_05290C_A, C3_05430W_A, C3_05800W_A, C3_06150W_A, C3_06160C_A, C3_06370C_A, C3_06390W_A, C3_06760W_A, C3_06950W_A, C3_07400W_A, C3_07430W_A, C3_07550C_A, C3_07800C_A, C4_00210W_A, C4_00290C_A, C4_00490W_A, C4_00690C_A, C4_00740W_A, SMF11, C4_01420W_A, C4_01500W_A,
C4_02080W_A, C4_02210W_A, HQD2, C4_02260C_A, C4_03140C_A, C4_03500C_A, C4_03710C_A, C4_03740W_A, C4_03780C_A, C4_03960W_A, C4_04270W_A, C4_04300C_A, C4_04520W_A, C4_04560C_A, C4_04810C_A, C4_05010W_A, C4_05230C_A, C4_05260W_A, C4_05330C_A, C4_05590W_A, C4_05810W_A, C4_06210C_A, SYF1, C4_06790W_A, C4_06850C_A,
C4_06910W_A, BRR2, C4_07140W_A, C4_07150W_A, C5_00260W_A, C5_00310C_A, C5_00800C_A, C5_01090C_A, C5_01610W_A, C5_01710C_A, C5_02590C_A, C5_03000C_A, C5_03440W_A, C5_03800W_A, C5_03810C_A, C5_03920C_A, C5_04030W_A, C5_04380C_A, C5_04840C_A, C5_04910W_A, C5_05340W_A, C6_00250W_A, C6_00800C_A, GPX31, C6_01040C_A,
C6_01050W_A, C6_01780C_A, C6_01890C_A, C6_02290C_A, C6_02350C_A, C6_02380W_A, C6_02390W_A, C6_02430W_A, C6_02480W_A, C6_02690C_A, EMF1, C6_03220W_A, C6_03390W_A, C6_03440W_A, C6_04180W_A, C6_04530C_A, C7_00160C_A, C7_00410C_A, C7_01030C_A, C7_01170C_A, C7_01380W_A, C7_01390W_A, C7_01400C_A, C7_01430C_A, C7_01490W_A,
C7_01660C_A, C7_01950W_A, C7_02340C_A, C7_02920W_A, C7_03140W_A, C7_03400C_A, C7_03590C_A, C7_03850W_A, C7_04140C_A, C7_04200C_A, CAM1-1, CAT8, CCC2, CDC14, CDC5, CDG1, CFL5, CHR1, CHS1, CIC1, CKA2, CNS1, COX11, COX15, COX17,
COX19, CPA1, CPA2, CPR6, CRZ2, CR_00010C_A, CR_00810W_A, CR_01410C_A, CR_01420W_A, CR_01630C_A, ACU1, PRP24, CR_01710W_A, CR_01780W_A, CR_01950W_A, CR_02680W_A, CR_02890C_A, CR_03200C_A, CR_03360W_A, CR_03840C_A, CR_03940W_A, CR_04110W_A, CR_04170W_A, CR_04220C_A, CR_04240C_A,
CR_04300W_A, CR_04760C_A, CR_04920W_A, CR_05480W_A, CR_05550C_A, CR_06450W_A, CR_06840W_A, CR_07030C_A, CR_07160C_A, CR_07480W_A, CR_07910C_A, CR_08500W_A, CR_08900C_A, CR_09010C_A, CR_09620C_A, CR_09740W_A, CR_10410C_A, CR_10470C_A, CR_10640W_A, CSI2, CTA26, CTA4, CTR2, CUP2, CYM1,
DAL1, DAL4, DAL7, DAL81, DBF2, DBP2, DBP3, DBP7, DBP8, DIM1, DIP2, DRS1, DUR1,2, DUR3, DUS4, ECM17, ELF1, EMP70, ENP1, ENP2, ERB1, EST1, EXO1, FAD3, FEN1,
FET31, FET34, FET99, FGR29, FLU1, FRE10, FTR1, FUN31, FUR1, FUR4, GAT1, GCN4, GCS1, GDA1, GDH3, GLN1, GLN3, GLT1, GPI13, GPT1, GUK1, GUT1, HAP43, HAS1, HBR2,
HBR3, HCA4, HDA1, HEM1, HFL2, HGT12, HGT16, HGT8, HHO1, HHT2, HHT21, HMG1, HMT1, HNM4, HOF1, HOM3, HOM6, HRQ2, HSP60, HSP90, HXT5, IDP1, ILV2, ILV3, ILV5,
ILV6, IMP4, INT1, ISU1, ISW2, JEN2, JIP5, KIP1, KIP4, KRE1, KRE30, KRE6, KRR1, KTI12, LEU1, LEU2, LEU3, LEU4, LEU42, LHP1, LTV1, LYS2, LYS4, MAE1, MAK16,
MAK21, MAK5, MEF2, MEP2, MET1, MET10, MET13, MET15, MET6, MEU1, MEX67, MIF2, MIH1, MIS11, MLS1, MNN11, MNN22, MNN23, MNN4, MPP10, MRPL3, MRR1, MRT4, MSS51, MSU1,
MTO1, NAN1, NAR1, NCS2, NDT80, NIP7, NMA111, NMD3, NMD5, NOC2, NOG1, NOG2, NOP1, NOP14, NOP15, NOP5, NOP6, NOP8, NPR1, NSA1, NSA2, NUF2, OAC1, PAN6, PDE2,
PES1, PGA26, PGA52, PGA55, PGA62, PHR2, PIR1, PNG2, POM152, PRP39, PRS1, PRS5, PRT1, PRX1, PTH1, PUS7, PUT4, PWP1, PWP2, QDR2, RCH1, RCL1, REI1, REP1, RIM8,
RIO2, RIX7, RLP24, RMP1, RMS1, RNH1, RNR21, RNR22, ROA1, ROD1, RPA135, RPA34, RPC40, RPC53, RPF1, RPF2, RPL7, RPO41, RRN11, RRN3, RRP15, RRP8, RRP9, RRS1, RSM22,
RTA3, RVB2, SAH1, SAS10, SCH9, SCO1, SCS7, SDA1, SEC14, SET6, SFL1, SGO1, SHY1, SIK1, SLD1, SMM1, SNQ2, SNU114, SOF1, SPB1, SPB4, SPE2, SPE3, SRP40, SSA2,
SSC1, SSF1, SSU1, STD1, STE11, SUL2, TBF1, TLO1, TNA1, TSC2, TSR1, TSR2, UGA4, UGA6, ULP1, URA7, URK1, UTP13, UTP15, UTP18, UTP21, UTP4, UTP5, UTP8, UTP9,
UTR2, VRG4, WSC4, XOG1, XUT1, YCG1, YCS4, YDJ1, YMX6, YPT53, YTM1, YVH1, ZCF17, ZCF2, ZCF22, ZCF25, ZCF26, ZPR1, ZRT2

RNA-seq analysis - WT vs TF Deletion (indirect evidence; PMID 32094252). Strain SC5314. Condition: Grown on YNBA supplemented with casamino acids for 1 h at 37°C in a shaking incubator (180 rpm). Transcription factor gene deletion. Genes positively regulated (1628):
AAH1, AAT22, ABG1, ABP140, ABP2, ABZ1, ACC1, ACE2, ACO1, ACP1, ACP12, ACS2, ACT1, ADE1, ADE13, ADE17, ADE2, ADE4, ADE5,7, ADE6, ADE8, ADK1, ADO1, AFG3, VIP1,
AGP2, AIP2, ALA1, ALG8, ALI1, ALO1, ALP1, ALS1, ALS3, ANB1, APE2, APL2, APM1, APT1, ARC1, ARF2, ARF3, ARL1, ARL3, ARX1, ASC1, ASE1, ATO2, ATO9, ATP1,
ATP14, ATP16, ATP17, ATP18, ATP19, ATP2, ATP20, ATP3, ATP4, ATP5, ATP7, BAS1, BCR1, BEM1, BEM2, BFR1, BIG1, BMH1, BMT1, BMT4, BMT9, BNA4, BRG1, BUD21, C1_00100C_A,
C1_00160C_A, C1_00200C_A, C1_00210C_A, C1_00330C_A, C1_00450C_A, C1_00460W_A, C1_00510W_A, C1_00540C_A, C1_00700W_A, C1_00980W_A, C1_01010W_A, C1_01090C_A, C1_01180C_A, C1_01250W_A, C1_01580W_A, C1_01620C_A, C1_01680C_A, C1_01850C_A, C1_01860W_A, C1_01910W_A, C1_01940C_A, C1_02290C_A, C1_02300W_A, C1_02310C_A, C1_02330C_A,
C1_02410C_A, C1_02430C_A, C1_02490C_A, C1_02510W_A, C1_02650W_A, C1_02770W_A, C1_02830W_A, C1_02890C_A, C1_03280W_A, C1_03360W_A, C1_03370W_A, C1_03540C_A, C1_03620C_A, C1_03790C_A, NUE2, C1_03940W_A, C1_04030W_A, C1_04090C_A, C1_04200C_A, C1_04340C_A, C1_04370C_A, C1_04600C_A, C1_04780C_A, C1_04820C_A, C1_04850C_A,
C1_04910C_A, C1_04970W_A, C1_04980C_A, C1_05180C_A, C1_05190C_A, C1_05210C_A, C1_05270C_A, C1_05360C_A, C1_05400C_A, C1_05490C_A, C1_05630C_A, C1_05660C_A, C1_05720W_A, C1_05790W_A, C1_05900W_A, C1_05920W_A, C1_05950C_A, QCR10, C1_06070W_A, C1_06190C_A, C1_06440C_A, C1_06470W_A, C1_06640C_A, C1_06670W_A, C1_06700W_A,
C1_06760C_A, C1_06770W_A, C1_06840C_A, C1_06890C_A, C1_07160C_A, C1_07210C_A, C1_07220W_A, C1_07280C_A, C1_07400C_A, C1_07560W_A, C1_07630W_A, C1_07790C_A, C1_07920W_A, C1_07940W_A, NUO4, C1_08080C_A, C1_08110W_A, C1_08350C_A, C1_08470W_A, C1_08520C_A, C1_08610C_A, C1_08630W_A, C1_08690W_A, C1_08730W_A, C1_08770W_A,
C1_08920W_A, C1_08930C_A, C1_09020W_A, C1_09350W_A, C1_09430W_A, C1_09620C_A, C1_09650W_A, C1_09710C_A, C1_09750W_A, C1_09780C_A, C1_09810W_A, C1_09820C_A, C1_10110W_A, C1_10200C_A, C1_10250C_A, C1_10320W_A, C1_10470W_A, C1_10500W_A, C1_10620W_A, C1_10690W_A, C1_10750C_A, C1_10840C_A, C1_10880W_A, C1_10960W_A, C1_11050W_A,
C1_11120C_A, C1_11160C_A, C1_11560C_A, C1_11720W_A, C1_11730W_A, C1_11740W_A, C1_11760C_A, C1_11780W_A, C1_11860W_A, C1_11880W_A, C1_11900C_A, C1_12250C_A, C1_12470W_A, C1_12610W_A, C1_12760W_A, C1_12980W_A, C1_12990W_A, C1_13000W_A, C1_13010W_A, C1_13040C_A, C1_13060C_A, C1_13130C_A, C1_13330C_A, C1_13370W_A, C1_13490C_A,
C1_13500C_A, C1_13720W_A, C1_14090W_A, C1_14160W_A, LSM5, C1_14450C_A, C1_14520W_A, C2_00060C_A, C2_00090W_A, HMA1, C2_00400C_A, RSC58, C2_00590W_A, C2_00600C_A, C2_00700W_A, C2_00730C_A, C2_00820W_A, C2_01030W_A, C2_01070W_A, C2_01260W_A, C2_01340W_A, NRI1, C2_01510C_A, C2_01630W_A, C2_01690W_A,
C2_01720C_A, C2_01740C_A, C2_01760C_A, C2_01930C_A, C2_02000W_A, C2_02050C_A, C2_02080W_A, C2_02090W_A, C2_02120W_A, C2_02170W_A, ZRC1, C2_02220C_A, C2_02270C_A, C2_02280W_A, C2_02310W_A, C2_02540W_A, C2_02580W_A, SDH8, C2_02710C_A, C2_02720W_A, C2_02960C_A, C2_03000C_A, C2_03110W_A, C2_03130W_A, C2_03210W_A,
C2_03450W_A, C2_03530W_A, C2_03560C_A, C2_03830W_A, C2_03950W_A, C2_04100W_A, C2_04110W_A, C2_04160W_A, C2_04170C_A, C2_04180C_A, C2_04300C_A, C2_04330C_A, TIF33, C2_04490W_A, C2_04500W_A, C2_04670W_A, C2_04790C_A, C2_04820W_A, C2_05020W_A, C2_05080C_A, C2_05160C_A, C2_05170W_A, C2_05270W_A, C2_05300C_A, C2_05400W_A,
C2_05410W_A, C2_05480C_A, ECS2, C2_05590C_A, C2_05640W_A, C2_05710C_A, OSH4, C2_05760C_A, C2_05960C_A, C2_06160W_A, C2_06200C_A, YHC1, C2_06400C_A, C2_06410W_A, C2_06440C_A, C2_06480W_A, C2_06750C_A, C2_06760C_A, C2_06800C_A, C2_06930C_A, C2_06950C_A, C2_07000W_A, C2_07010W_A, C2_07030C_A, C2_07180W_A,
C2_07190C_A, C2_07200W_A, C2_07220W_A, C2_07290W_A, C2_07390C_A, C2_07420W_A, C2_07540W_A, C2_07550W_A, C2_07680W_A, C2_07720C_A, C2_07800W_A, C2_08160C_A, C2_08530C_A, C2_08650W_A, C2_08900W_A, C2_09040W_A, C2_09050C_A, PPR11, RHA1, C2_09510C_A, C2_09540W_A, C2_09550C_A, C2_09610W_A, C2_09620W_A, C2_09660W_A,
C2_09780C_A, COE1, C2_09970C_A, C2_10010C_A, C2_10020C_A, C2_10060C_A, C2_10070W_A, PPR7, C2_10160W_A, C2_10200W_A, C2_10320C_A, C2_10800W_A, C2_10820C_A, C2_10860C_A, C3_00010C_A, C3_00030C_A, C3_00100W_A, C3_00340W_A, C3_00410C_A, C3_00420W_A, C3_00450C_A, C3_00610W_A, C3_00620C_A, C3_00660W_A, C3_00730W_A,
C3_00840C_A, NDU1, C3_01090W_A, C3_01100W_A, C3_01120W_A, C3_01170W_A, C3_01340W_A, C3_01430W_A, C3_01520C_A, C3_01610W_A, C3_01660W_A, C3_01680C_A, C3_01800C_A, C3_01850W_A, PMP3, C3_01940C_A, C3_01950C_A, C3_02030W_A, C3_02180C_A, C3_02190C_A, C3_02210C_A, C3_02270W_A, C3_02290W_A, YSY6, C3_02710W_A,
C3_02720W_A, NSG2, C3_02880W_A, C3_02930W_A, C3_03130C_A, C3_03190C_A, C3_03200C_A, C3_03210W_A, C3_03260W_A, C3_03270W_A, C3_03310C_A, C3_03340C_A, C3_03560W_A, PHB12, C3_03820C_A, C3_03920W_A, QCR6, C3_04120C_A, C3_04150W_A, SNU13, C3_04590W_A, C3_04620C_A, C3_04780C_A, C3_04790W_A, C3_04810C_A,
C3_05120C_A, C3_05150W_A, C3_05160C_A, C3_05280C_A, C3_05380W_A, C3_05450C_A, C3_05880C_A, C3_05940C_A, C3_06050C_A, C3_06160C_A, C3_06240C_A, C3_06370C_A, C3_06390W_A, C3_06540C_A, C3_06700C_A, C3_06740W_A, C3_06760W_A, C3_06830C_A, C3_06970W_A, C3_07130W_A, C3_07390C_A, C3_07400W_A, C3_07420W_A, EVP1, C3_07550C_A,
C3_07600W_A, C3_07700W_A, C3_07800C_A, C3_07820W_A, C3_07840C_A, C3_07900C_A, C3_07920W_A, C3_07940W_A, C4_00230W_A, C4_00250W_A, C4_00260W_A, C4_00330C_A, C4_00660W_A, C4_00810C_A, C4_00820W_A, C4_00880W_A, C4_01140C_A, C4_01580C_A, C4_01610C_A, C4_01630C_A, C4_01660W_A, C4_01710C_A, C4_01720C_A, C4_01820C_A, C4_01860C_A,
C4_01930C_A, C4_01990W_A, C4_02260C_A, C4_02450W_A, C4_02460W_A, C4_02510W_A, C4_02780W_A, C4_02850W_A, C4_03040W_A, CPD2, AIF1, C4_03400W_A, C4_03410W_A, C4_03700W_A, C4_03720C_A, C4_03730C_A, C4_03750C_A, C4_03770W_A, C4_03780C_A, C4_04010W_A, C4_04130W_A, C4_04280C_A, C4_04380C_A, C4_04390W_A, C4_04500C_A,
C4_04720W_A, C4_04820C_A, C4_04860W_A, C4_04970C_A, C4_04980W_A, C4_05010W_A, PIS1, C4_05250W_A, C4_05260W_A, C4_05310W_A, C4_05360C_A, C4_05390W_A, C4_05400C_A, C4_05650W_A, C4_05740C_A, C4_05850C_A, C4_05860W_A, C4_06170C_A, C4_06210C_A, C4_06430C_A, C4_06680C_A, C4_06840W_A, C4_06850C_A, C4_07140W_A, C4_07150W_A,
C5_00030W_A, C5_00040C_A, C5_00050W_A, C5_00060C_A, C5_00080C_A, C5_00090C_A, C5_00130C_A, C5_00150C_A, C5_00160W_A, C5_00260W_A, C5_00280C_A, C5_00310C_A, C5_00320W_A, C5_00330C_A, C5_00350C_A, C5_00390C_A, C5_00400C_A, C5_00550C_A, C5_00790C_A, C5_00820W_A, C5_00850C_A, C5_01020C_A, C5_01050C_A, C5_01070C_A, C5_01110W_A,
PPR4, C5_01160C_A, C5_01220W_A, C5_01230C_A, C5_01290C_A, C5_01490C_A, C5_01530C_A, C5_01540W_A, C5_01550C_A, C5_01610W_A, C5_01870W_A, C5_01980C_A, C5_02040W_A, DOP1, C5_02070C_A, C5_02190C_A, C5_02330W_A, OPY1, C5_02390C_A, C5_02400W_A, C5_02410C_A, C5_02590C_A, C5_02620C_A, C5_02660C_A, C5_02730C_A,
C5_02740W_A, C5_02800C_A, C5_02850W_A, C5_02920W_A, C5_02990W_A, C5_03150W_A, C5_03170C_A, C5_03290C_A, C5_03410C_A, C5_03430W_A, C5_03440W_A, C5_03450W_A, C5_03530C_A, C5_03550W_A, C5_03640W_A, C5_03700C_A, C5_03770C_A, C5_03850W_A, C5_03930C_A, C5_03960W_A, C5_04140W_A, C5_04290C_A, C5_04300C_A, C5_04310W_A, C5_04340W_A,
C5_04350C_A, C5_04530W_A, C5_04550W_A, C5_04620C_A, C5_04690C_A, C5_04720C_A, C5_04770W_A, C5_04910W_A, C5_05020C_A, C5_05140W_A, COR1, C5_05240C_A, C5_05250C_A, C5_05270C_A, C5_05340W_A, C6_00090W_A, C6_00190W_A, NUO3, OCT1, C6_00390W_A, C6_00520W_A, SME1, C6_00550W_A, C6_00810C_A, C6_00900C_A,
C6_00920W_A, AEP1, C6_01050W_A, C6_01210W_A, C6_01220C_A, C6_01420C_A, C6_01520W_A, PMP1, C6_01590W_A, C6_01780C_A, C6_01880W_A, C6_01890C_A, C6_01980C_A, C6_02090C_A, C6_02160W_A, C6_02290C_A, C6_02330W_A, C6_02370C_A, C6_02380W_A, C6_02400W_A, C6_02460C_A, C6_02470W_A, C6_02480W_A, C6_02690C_A, C6_02740W_A,
C6_02880W_A, C6_02980C_A, C6_03130W_A, EMF1, C6_03380W_A, C6_03440W_A, C6_03550C_A, C6_03730C_A, C6_03950C_A, C6_03960W_A, C6_04050W_A, C6_04060W_A, C6_04070C_A, C6_04080W_A, C6_04100W_A, C6_04180W_A, C6_04250W_A, C6_04290W_A, C6_04450W_A, C6_04530C_A, C6_04560W_A, C7_00010C_A, C7_00040C_A, C7_00070C_A, C7_00140C_A,
C7_00150W_A, C7_00160C_A, C7_00190W_A, C7_00300W_A, C7_00310C_A, C7_00410C_A, C7_00490C_A, C7_00500W_A, C7_00630C_A, C7_01000C_A, C7_01010W_A, C7_01020C_A, C7_01030C_A, C7_01160C_A, C7_01210C_A, C7_01350C_A, QCE1, C7_01380W_A, C7_01440W_A, C7_01500W_A, C7_01510W_A, COE2, C7_01600W_A, C7_01610W_A, C7_01680C_A,
C7_01690W_A, C7_01880C_A, C7_02100W_A, C7_02120C_A, C7_02290W_A, C7_02310C_A, C7_02480W_A, C7_02600C_A, C7_02850W_A, C7_03000C_A, SAP190, C7_03050W_A, C7_03270W_A, C7_03380W_A, C7_03400C_A, C7_03480W_A, C7_03640C_A, C7_03660C_A, C7_03800W_A, C7_03830C_A, C7_03840W_A, C7_03880C_A, C7_03990C_A, SSQ1, C7_04060W_A,
C7_04200C_A, CAG1, CAM1, CAM1-1, CAN2, CAR1, CAR2, CBK1, CBR1, CCT2, CCT3, CCT5, CCT6, CCT7, CCT8, CCW14, CDC10, CDC12, CDC20, CDC24, CDC3, CDC5, CDC73, CDG1, CDL1,
CEF3, CEK1, CEX1, CFL11, CFL2, CHA1, CHO2, CHS1, CHS2, CHS3, CHS8, CHT2, CHT3, CIC1, CIT1, CKS1, CLA4, CLB2, CNT, COF1, COI1, COQ3, COQ4, COQ5, COX11,
COX13, COX15, COX17, COX4, COX5, COX6, COX7, COX8, COX9, CPH1, CPH2, CRH11, CRK1, CRM1, CRZ1, CR_00130C_A, CR_00230W_A, CR_00310C_A, CR_00450C_A, CR_00490W_A, CR_00530W_A, CR_00570W_A, CR_00910W_A, CR_00990W_A, CR_01020C_A,
CR_01100C_A, CR_01300W_A, CR_01370C_A, CR_01490C_A, CR_01570W_A, CR_01600C_A, CR_01780W_A, BIO4, BIO3, CR_01950W_A, CR_02120C_A, FRK1, CR_02320W_A, CR_02610C_A, CR_02620C_A, CR_02700W_A, CR_02890C_A, MRP21, DOM34, CR_03080C_A, CR_03110W_A, CR_03120W_A, CR_03250C_A, VHT1, CR_03350C_A,
CR_03360W_A, CR_03400W_A, CR_03530W_A, CR_03640C_A, CR_03660C_A, CR_03740C_A, CR_03760W_A, CR_03780C_A, CR_03840C_A, CR_03860C_A, CR_03870W_A, CR_03940W_A, CR_03950W_A, SEC63, CR_04120C_A, CR_04140W_A, CR_04240C_A, CR_04300W_A, CR_04580W_A, CR_04600W_A, CR_04730W_A, CR_04750W_A, CR_04770C_A, CR_04830C_A, CR_04860C_A,
CR_04920W_A, SAP155, CR_05130C_A, CR_05150W_A, CR_05160C_A, CR_05200C_A, CR_05210W_A, CR_05310W_A, CR_05470C_A, CR_05550C_A, MDM36, CR_05970C_A, CR_06190C_A, CR_06200C_A, CR_06210C_A, CR_06220C_A, CR_06500C_A, CR_06530W_A, CR_06630W_A, CR_06680C_A, CR_07020W_A, CR_07030C_A, CR_07120C_A, CR_07170W_A, CR_07200W_A,
CR_07310W_A, CR_07320C_A, CR_07370W_A, CR_07460C_A, CR_07470W_A, CR_07640C_A, CR_07660C_A, CR_07670W_A, CR_07690W_A, CR_07760W_A, CR_08130W_A, CR_08280W_A, CR_08400C_A, CR_08480C_A, CR_08500W_A, UBC9, CR_08900C_A, CR_08930C_A, CR_09040W_A, CR_09110C_A, CR_09330C_A, UBC7, CR_09500C_A, CR_09510C_A, CR_09560C_A,
CR_09570W_A, CR_09580C_A, CR_09590W_A, CR_09620C_A, CR_09640C_A, CR_09670C_A, GNP2, CR_10140W_A, CR_10170C_A, CR_10280W_A, CR_10380C_A, CR_10400W_A, CR_10420W_A, CR_10460W_A, CR_10600C_A, CR_10750C_A, CR_10760C_A, SMD1, CR_10830C_A, CSA1, CSE4, CSH3, CSI2, CST20, CTA24,
CTA8, CTF1, CTR2, CYB5, CYC1, CYC3, CYK3, CYS3, CYT1, CYT2, DAD3, DBF2, DBP2, DBP3, DBP5, DCK1, DCR1, DEF1, DFI1, DHH1, DIP2, DIP5, DJP1, DNM1, DOT4,
DPM1, DPM2, DPM3, DPS1-1, DRG1, DRS1, DTD2, EAP1, EBP1, ECM18, ECM33, EFB1, EFT2, EGD1, EGD2, EHT1, EIF4E, ELF1, EMP46, ENA21, END3, ENG1, ENT3, ERF1, ERG1,
ERG10, ERG11, ERG12, ERG13, ERG2, ERG20, ERG24, ERG28, ERG5, ERG6, ERG9, ERV1, ERV29, EXG2, FAD2, FAS1, FAS2, FAV2, FBP1, FCA1, FCR1, FCY2, FCY21, FESUR1, FET33,
FET34, FET99, FGR16, FGR29, FGR34, FGR39, FGR44, FLC3, FLU1, FMA1, FMO2, FMT1, FRE10, FRS1, FRS2, FTH2, FTR1, FUM12, FUN12, FYV5, FZO1, GAP1, GAP6, GAR1, GBP2,
GCD1, GCD11, GCD2, GCD7, GCN1, GCN20, GCN3, GCV2, GCV3, GDH2, GFA1, GIT1, GLC7, GLO3, GLY1, GNP1, GNP3, GPA2, GPI8, GPR1, GPX1, GRF10, GRX3, GSP1, GUA1,
GUK1, GUS1, GUT1, GVP36, GWT1, GYP2, GZF3, HAC1, HAP41, HAP42, HAS1, HBR1, HBR3, HCH1, HCR1, HEM13, HEM3, HEM4, HET1, HGC1, HGH1, HGT10, HGT16, HGT20, HMG1,
HMS1, HMT1, HOF1, HPA2, HPT1, HRK1, HRQ2, HSP31, HSP60, HST3, HTS1, HUT1, HWP1, HYR1, HYS2, IAH1, IDH1, IDH2, IDI1, IDP2, IFM1, IFR2, IHD1, IMG2, IMH3,
IMP2, INN1, IPK2, IQG1, IRA2, IRO1, ITS1, ITS2, KAR2, KAR4, KGD1, KGD2, KIN3, KIP2, KRE1, KRE30, KRS1, LAB5, LAS1, LAT1, LCB2, LEA1, LHP1, LMO1, LPD1,
LRG1, LSC1, LSC2, LSM6, MAE1, MAK21, MAM33, MAS1, MAS2, MCI4, MCM1, MSC7, MCU1, MDG1, MDH1, MDH1-1, MDJ1, MDJ2, MDL1, MDL2, MDM34, MDN1, MED1, MEF2, MEU1,
MEX67, MGE1, MGM101, MIA40, MIR1, MKC1, MLC1, MLP1, MMD1, MNN10, MNN11, MNN12, MNN2, MNN24, MNS1, MP65, C5_01700W_A, MRP17, MRP2, MRP20, MRP7, MRPL10, MRPL19, MRPL27, MRPL3,
MRPL33, MRPL37, MRPL40, MRPL6, MRPL8, MRPS9, MRS4, MRS7, MRT4, MSB2, MSF1, MSH3, MSI3, MSK1, MSM1, MSS116, MSS51, MST1, MSU1, MSW1, MTG2, MTLALPHA1, MTM1, MTO1, MTS1,
MUP1, MVB12, MVD, MYO2, NAG3, NAM2, NAT2, NCE102, NCP1, NDH51, NHP2, NIP1, NIP7, NOC2, NOC4, NOG1, NOG2, NOP1, NOP10, NOP4, NOP5, NOT3, NPL3, NSA1, NSA2,
NTF2, NUC2, NUO1, NUO2, NUP, NUP84, OCH1, OFI1, OPI3, OPT1, OPT7, ORC1, ORM1, OSH3, OST1, OYE23, PAM16, PAM17, PAM18, PAN6, PAP1, PBP2, PBS2, PCK1, PCL7,
PDA1, PDB1, PDI1, PDR17, PDR6, PEL1, PES1, PET100, PET127, PET9, PFY1, PGA11, PGA14, PGA18, PGA23, PGA26, PGA34, PGA37, PGA44, PGA45, PGA48, PGA53, PGA54, PGA57, PGA59,
PGA63, PGM2, PHA2, PHB1, PHB2, PHO4, PHO88, PIM1, PLB3, PLB4.5, PMA1, PMM1, PMT2, PMT5, POL5, POR1, PPG1, PPT1, PRO3, PRS, PRS1, PRS5, PRT1, PSO2, PST3,
PTC5, PTC7, PTK2, PTP1, PTP3, PTR22, PUF3, PUS4, PUS7, PUT1, PUT2, PUT4, PWP2, QCR2, QCR7, QCR8, QCR9, RAC1, RAD32, RAP1, RAT1, RAX1, RBT1, RCA1, RCE1,
RCL1, RDI1, RDN18, RDN25, RDN5, RDN58, RER2, RET2, REX2, RFX2, RHD3, RHO1, RHO2, RHO3, RIM2, RIO2, RIP1, RKI1, RLI1, RLM1, RLP24, RMS1, RNA1, ROB1, RPA12,
RPA135, RPA190, RPA34, RPB11, RPB7, RPB8, RPC10, RPC11, RPC19, RPC31, RPC40, RPF1, RPF2, RPG1A, RPL10, RPL10A, RPL11, RPL12, RPL13, RPL14, RPL15A, RPL16A, RPL17B, RPL18, RPL19A,
RPL2, RPL20B, RPL21A, RPL23A, RPL24A, RPL25, RPL27A, RPL28, RPL29, RPL3, RPL30, RPL32, RPL35, RPL37B, RPL38, RPL39, RPL40B, RPL42, RPL43A, RPL4B, RPL5, RPL6, RPL7, RPL82, RPL8B,
RPL9B, RPM2, RPO26, RPO41, RPP0, RPP1A, RPP1B, RPP2A, RPP2B, RPS1, RPS10, RPS12, RPS13, RPS14B, RPS15, RPS16A, RPS17B, RPS18, RPS19A, RPS20, RPS21, RPS21B, RPS22A, RPS23A, RPS24,
RPS25B, RPS26A, RPS27, RPS28B, RPS3, RPS30, RPS42, RPS4A, RPS5, RPS6A, RPS7A, RPS8A, RPS9B, RRN3, RRP15, RRP6, RRS1, RSM22, RTA2, RTA3, RTA4, RTT109, RUB1, SAM51, SAP2,
SAP5, SAR1, SAS10, SCO1, SCW11, SDH12, SDH2, SDH4, SEC23, SEC27, SEC61, SEC62, SEC72, SEC9, SEF1, SEN1, SEN2, SER2, SES1, SET2, SET6, SFH5, SFL2, SFT1, SGD1,
SHE3, SHM2, SHY1, SIK1, SIM1, SIR2, SKI3, SKN1, SKO1, SLC1, SLP2, SMF12, SMP2, SMP3, SNL1, SPE1, SPE3, SPL1, SRB1, SRP40, SRP54, SRT1, SSA2, SSB1, SSC1,
SSD1, SSF1, SSH1, SSN8, SSO2, SSY1, SSZ1, STD1, STP1, STT3, SUI1, SUI2, SUI3, SUN41, SUP35, SUR7, SUV3, SWD2, TAR1, TAZ1, TCC1, TCP1, TEC1, TEF1, TEF2,
TEL1, TEM1, THG1, THS1, TIF, TIF11, TIF3, TIF34, TIF35, TIF4631, TIF5, TIM10, TIM13, TIM17, TIM21, TIM22, TIM23, TIM44, TIM50, TIM54, TIM8, TKL1, TLO10, TLO11, TLO13,
TLO16, TLO34, TLO5, TLO7, TLO8, TLO9, TMA19, TOM20, TOM22, TOM40, TOM6, TOM7, TOM70, TPK1, TPM2, TRA1, TRM1, TRM9, TRP1, TRR1, TRS20, TSA1, TSA1B, TSR1, TUF1,
TYS1, UAP1, UBC4, UBI3, UBP1, UEC1, UGA32, UGA33, UME6, URA1, URA3, URA4, URA5, URA6, URA7, UTP20, UTP22, UTP4, UTP5, UTP8, VMA11, VMA7, VMA8, VPH1, VPH2,
VRG4, VTC3, WOR3, WOR4, WRS1, YAH1, YBN5, YDJ1, YFH1, YHB5, YHM1, YME1, YML6, YNK1, YPS7, YPT31, YRB1, YST1, YTH1, YTM1, ZCF17, ZCF23, ZCF27, ZCF3, ZCF31,

Systematic name: C2_04060C_A
Product: Ssy1p
